Pathway figure: Radiation-induced redistribution and accelerated repopulation employs the developmental Notch pathway
Paper: Radiation Resistance of Cancer Stem Cells: The 4 R’s of Radiobiology Revisited. Frank Pajonk, et al. Stem Cells. ;28(4):639-648. PMC2940232, F3
Text mining of the figure suggests these Homo sapiens genes: NOTCH2, TGFB3, NOTCH4, NOTCH1, NOTCH3, TGFB2, TGFB1

Caption: Radiation-induced redistribution and accelerated repopulation employs the developmental Notch pathway. (A): In breast cancer, ionizing radiation induces the expression of Notch receptor ligands on the surface of nontumorigenic cells and possibly other nonmalignant stem cells niche cells like, for example, endothelial cells, which are finally depleted by radiation. Activation of Notch signaling in CSCs may than redistribute quiescent CSCs into the cell cycle in a symmetric type of stem cell division and finally cause repopulation of the tumor. (B): In this model system, TGF-β is produced by the mass of the nontumorigenic, radiosensitive cancer cells and activated by radiation. It antagonizes the proliferative effects of Notch, which is activated in CSCs through interaction with their niche. During the course of fractionated irradiation, most of the nontumorigenic cancer cells are killed. This causes TGF-β levels to drop while Notch is still being activated, resulting in increased regrowth rates and thus accelerated repopulation. Abbreviation: CSCs, cancer stem cells.
